Pathway figure: Requirement for Bhlhb5 in the specification of amacrine and cone bipolar subtypes in mouse retina
Paper: Requirement for Bhlhb5 in the specification of amacrine and cone bipolar subtypes in mouse retina. Liang Feng, et al. Development. ;133(24):4815-4825. PMC2992969, F8
Automatic matches of the figure's words to Homo sapiens gene names (unchecked): ATOH7, NEUROD4, NEUROG2, NEUROD1, BHLHE22, KNTC1, ASCL1

Caption: The retinal progenitors exit the cell cycle and are divided into the Math5+ and Math5− precursor pools based on the expression of Math5. Precursors with the transient activation of Math5 are RGC-competent. Some of these precursors choose the RGC differentiation pathway and generate nearly all RGCs. The remaining precursors lose RGC-competence when Math5 expression ceases, express other retinogenic bHLH factors and generate horizontal cells or, along with precursors from the Math5− pool, produce amacrine and cone cells. Together with NeuroD and Math3, Bhlhb5 determines the genesis GABAergic amacrine cells. The rod, bipolar and Müller cells are derived from the Math5− pool of precursors and Bhlhb5 expression provides the precursors with competence to differentiate into Type 2 bipolar cells.
